# Claudin;StructuralAndAdhesion
Organism: Homo sapiens
Source: Almen2009, classes

Members (20):
1. CLDN1, CLDN10, CLDN11, CLDN12, CLDN14, CLDN15, CLDN16, CLDN17, CLDN18, CLDN19, CLDN2, CLDN20, CLDN22, CLDN23, CLDN25, CLDN3, CLDN4, CLDN6, CLDN7, CLDN9